Reaction: 3 O2 + Mesoporphyrinogen IX <-> 3 H2O2 + Mesoporphyrin IX (SABIO-RK)

Bacillus subtilis: protoporphyrinogen oxidase (EC 1.3.3.4), cgoX (P32397). Source: Purification of and kinetic studies on a cloned protoporphyrinogen oxidase from the aerobic bacterium Bacillus subtilis (PMID 9784236).
  - O2 + Mesoporphyrinogen IX => H2O2 + Mesoporphyrin IX; cofactor FAD; rate law Michaelis-Menten; recombinant; pH 8.7; Vmax 7.5e-07 ± 1e-07 mol s^-1 g^-1, kcat 0.04483 ± 0.01 s^-1, concentration(Mesoporphyrinogen IX) 5e-07 to 1.5e-05 M, concentration(FAD) 5e-06 M, Km(Mesoporphyrinogen IX) 4.92e-06 ± 7.5e-07 M